Saccharomyces cerevisiae S288C: enzymatic reactions outside pathways, EC 1.18

Source: YeastCyc

Reactions:
- 2 oxidized adrenodoxin + NADPH => 2 reduced  adrenodoxin + NADP+ + H+ (EC 1.18.1.6; RXN-13685)
   enzyme: adrenodoxin-NADP reductase, encoded by ARH1 (YDR376W); evidence: experimental, PMID 9818721
- NADP+ [out] + H+ [out] + 2 reduced ferredoxin [iron-sulfur] cluster [out] <=> 2 oxidized ferredoxin [iron-sulfur] cluster [out] + NADPH [out] (EC 1.18.1.2; 1.18.1.2-RXN)
   enzyme: ferredoxin-NADP reductase, encoded by ARH1 (YDR376W); evidence: experimental, PMID 9818721
